# Mutation-inactivated SLC16A2 to thyroid hormone signaling pathway
KEGG network element N00801, Homo sapiens
Type: Variant

[Definition]
SLC16A2* // T3 -> (THRB,THRA)

[Steps]
Step 1: SLC16A2* has lost its interaction or reaction with T3 (Triiodothyronine).
Step 2: T3 activates (THRB,THRA).

[Variants]
* 6567v1 (SLC16A2*)  SLC16A2 mutation

[Metabolites]
* Triiodothyronine (C02465)

[Genes]
* SLC16A2; solute carrier family 16 member 2 (GeneID 6567)
* THRB; thyroid hormone receptor beta (GeneID 7068)
* THRA; thyroid hormone receptor alpha (GeneID 7067)

[Network maps]
* TRH-TSH-TH signaling (nt06322)

[Diseases]
* Allan-Herndon-Dudley syndrome (H00650)

[References]
* Dumitrescu AM and Refetoff S. Impaired Sensitivity to Thyroid Hormone: Defects of Transport, Metabolism and Action Endotext (2000)
* Novara F et al. Clinical and Molecular Characteristics of SLC16A2 (MCT8) Mutations in Three Families with the Allan-Herndon-Dudley Syndrome. Hum Mutat 38:260-264 (2017) doi:10.1002/humu.23140
* Yamamoto T et al. SLC16A2 mutations in two Japanese patients with Allan-Herndon-Dudley syndrome. Hum Genome Var 1:14010 (2014) doi:10.1038/hgv.2014.10
